MNXR105185: Transport of L-Valine into the cell and efflux of L-Phenylalanine out of the cell by LAT2 on the basolateral surfaces of kidney and intestine and Amino Acid-Polyamine-Organocation (APC)

Reaction: L-valine (MNXM199) [side 1] + L-phenylalanine (MNXM741664) [side 2] = L-valine (MNXM199) [side 2] + L-phenylalanine (MNXM741664) [side 1]
Mass and charge balanced. Transport between compartments.
Compounds:
- L-valine (MNXM199; chebi:57762), C5H11NO2, charge 0, SMILES CC(C)[C@H]([NH3+])C(=O)[O-]
- L-phenylalanine (MNXM741664; chebi:58095), C9H11NO2, charge 0, SMILES [NH3+][C@@H](CC1=CC=CC=C1)C(=O)[O-]
EC numbers: 2.A.3.8.1

The same reaction in each source database:
- BiGG VALPHELAT2tc (Transport of L-Valine into the cell and efflux of L-Phenylalanine out of the cell by LAT2 on the basolateral surfaces of kidney and intestine and Amino Acid-Polyamine-Organocation (APC)): L-Valine [cytosol] + L-Phenylalanine [extracellular] = L-Phenylalanine [cytosol] + L-Valine [extracellular]
- Rhea 71019: L-valine(in) + L-phenylalanine(out) = L-valine(out) + L-phenylalanine(in)
- VMH VALPHELAT2tc: L-phenylalanine [cytosol] + L-valine [extracellular] => L-phenylalanine [extracellular] + L-valine [cytosol]
- VMH r1623: L-phenylalanine [extracellular] + L-valine [cytosol] => L-phenylalanine [cytosol] + L-valine [extracellular]
